One subsystem of iECNA114_1301, a genome-scale metabolic model of Escherichia coli NA114: 1 reaction and 1 gene.
The model file names no subsystems; reactions are grouped by the subsystem or pathway that their identifiers have in BiGG, VMH, KEGG or MetaCyc, so a group may be only a fragment of its pathway.

1. HCO3 equilibration reaction, EC 4.2.1.1
   CO2 + H2O <=> H+ + Bicarbonate  (cytosol)
   Genes: yadF [ECNA114_0118]
   Rhea 10749, 10748; KEGG R10092, R00132; MetaNetX MNXR100482

Subsystem: Butanoate metabolism